Target: VWA1
Organism: Homo sapiens
Identifier: Q6PCB0
Protein name: von Willebrand factor A domain-containing protein 1

Regulation collected from pathway and interaction resources:
Signalling regulators without a cited paper, each activates VWA1: ADAMTS13, PRTN3 [Wang]
SMARCA4 (SWI/SNF-related matrix-associated actin-dependent regulator of chromatin subfamily A member 4) regulates transcription of VWA1 [PAZAR; PMID 19505939]

Intercellular roles and location: ecm, extracellular, intracellular, secreted